CLUAP1: innate immunity interactions
Curated in InnateDB. Organism: Homo sapiens.

CLUAP1 interacts with ELAVL1 (physical association; CLUAP1 rna). anti bait coimmunoprecipitation, epithelial cell, cervical cancer cell line, PMID 19322201
CLUAP1 interacts with MAGEA11 (physical association). pull down, T cell, embryonic kidney cell line, PMID 16189514; affinity chromatography technology, PMID 16189514